butyraldehyde
Oryctolagus cuniculus, Comparative Toxicogenomics Database, MeSH C018475

Interactions in context:
- butyraldehyde inhibits the reaction [Zinc binds to MT2 protein] (PMID 16930132)
